MIER2: pathway-derived functional interactions
Reactome functional interaction network. Organism: Homo sapiens.

- MIER2 is acted on by [expression control] PAX5.